fumarylacetone
Homo sapiens, Comparative Toxicogenomics Database, MeSH C460373

Interactions in context:
- fumarylacetone results in increased alkylation of and results in decreased activity of GSTZ1 protein (PMID 12018993)
- GSTZ1 protein affects the metabolism of fumarylacetone (PMID 12018993)
